CAMK2A (calcium/calmodulin dependent protein kinase II alpha)
Canis lupus familiaris, PhosphoSitePlus kinase-substrate dataset

Notation: residue and position, then seven residues on each side, with modifiable residues in lower case

Substrates (2):
- PLN (phospholamban): T17 SAIRRAstIEMPQQA in Phospholamban (in vitro, human kinase); S16 RSAIRRAstIEMPQQ in Phospholamban (in vitro, human kinase)
- RYR2 (ryanodine receptor 2): S2016 TIRGRLLsLVEKVTY (in vivo, human kinase); S2799 IsQTSQVsVDAAHGY (in vivo, human kinase)
